# NRM
Organism: Homo sapiens
Identifier: Q8IXM6
Protein name: Nurim

Regulation collected from pathway and interaction resources:
AR (Androgen receptor) regulates transcription of NRM [HTRIdb; PMID 20610535]
FOXP3 (Forkhead box protein P3) regulates transcription of NRM [HTRIdb; PMID 20554955]
Binding partners, no direction known: TRIM59 [HuRI, IntAct; PMID 25416956, 31515488, 32296183]

Intercellular roles and location: intracellular, transmembrane